Reaction: 2-oxoglutarate (MNXM1368744) + 5-Formylcytosine in DNA (MNXM1560953) + O2 (MNXM735438) = CO2 (MNXM13) + 5-Carboxycytosine in DNA (MNXM1560954) + succinate (MNXM25)
Mass and charge balanced.
Compounds:
- 2-oxoglutarate (MNXM1368744; chebi:16810), C5H4O5, charge -2, SMILES O=C([O-])CCC(=O)C(=O)[O-]
- 5-Formylcytosine in DNA (MNXM1560953; keggC:C22620), C20H30N3O18P3*2, charge 0, SMILES [*][C@H]1C[C@H](OP(=O)(O)OC[C@H]2O[C@@H](N3C=C(C=O)C(N)=NC3=O)C[C@@H]2OP(=O)(O)OC[C@H]2O[C@@H]([*])C[C@@H]2O)[C@@H](COP(=O)(O)O)O1
- O2 (MNXM735438; chebi:15379), O2, charge 0, SMILES O=O
- CO2 (MNXM13; chebi:16526), CO2, charge 0, SMILES O=C=O
- 5-Carboxycytosine in DNA (MNXM1560954; keggC:C22621), C20H30N3O19P3*2, charge 0, SMILES [*][C@H]1C[C@H](OP(=O)(O)OC[C@H]2O[C@@H](N3C=C(C(=O)O)C(N)=NC3=O)C[C@@H]2OP(=O)(O)OC[C@H]2O[C@@H]([*])C[C@@H]2O)[C@@H](COP(=O)(O)O)O1
- succinate (MNXM25; chebi:30031), C4H4O4, charge -2, SMILES O=C([O-])CCC(=O)[O-]

The same reaction in each source database:
- KEGG: 5-Formylcytosine in DNA + 2-Oxoglutarate + Oxygen <=> 5-Carboxycytosine in DNA + Succinate + CO2

Names: 5-formylcytosine in DNA,2-oxoglutarate:oxygen oxidoreductase; methylcytosine dioxygenase
EC numbers: 1.14.11.80 (methylcytosine dioxygenase)
Source identifiers: KEGG R13109
MetaNetX MNXR199175
